Reaction: urea (MNXM117) + glycine (MNXM29) = guanidinoacetate (MNXM730869) + H2O (WATER)
Mass and charge balanced.
Compounds:
- urea (MNXM117; chebi:16199), CH4N2O, charge 0, SMILES [H]N([H])C(=O)N([H])[H]
- glycine (MNXM29; chebi:57305), C2H5NO2, charge 0, SMILES [NH3+]CC(=O)[O-]
- guanidinoacetate (MNXM730869; chebi:57742), C3H7N3O2, charge 0, SMILES NC(=[NH2+])NCC(=O)[O-]
- H2O (WATER; mnx:WATER), H2O, charge 0, SMILES [H]O[H]

The same reaction in each source database:
- BiGG: Glycine + Urea CH4N2O = H2O H2O + Guanidinoacetate
- KEGG: Guanidinoacetate + H2O <=> Glycine + Urea
- MetaCyc: guanidinoacetate + H2O = urea + glycine
- Rhea: guanidinoacetate + H2O = urea + glycine
- ModelSEED: H2O + Glycocyamine = Glycine + Urea
- VMH: Water + guanidinoacetic acid => Urea + Glycine

Names: Guanidinoacetase; guanidinoacetate amidohydrolase; Guanidinoacetate amidohydrolase; R00775; glycocyaminase; guanidinoacetase; guanidinoacetate amidinohydrolase
EC numbers: 3.5.3.2 (guanidinoacetase)
Source identifiers: BiGG GACH, KEGG R00775, MetaCyc GUANIDINOACETASE-RXN, Rhea 23268, ModelSEED rxn00561, VMH GUAH
MetaNetX MNXR106680
